Possible Homo sapiens genes, matched automatically to the figure's text: TP53, MAPK14, MAPK1, MAPK9, MAPK3, MAPK11, MAPK8, MAPK10, CDKN2A, MAPK12, MAPK13

Caption: Oncogene-induced senescence in pilocytic astrocytoma. Left Excessive MAPK activation can induce irreversible cell cycle arrest via the p16Ink4a/Rb or the p14Arf/p53 pathway. This state can be determined, e.g., by the appearance of senescence-associated heterochromatin foci (SAHF), immunostaining for p16Ink4a and p21Waf1 or by the characteristic staining for senescence-associated-β-galactosidase (SA-β-Gal) activity. Right Primary cultured pilocytic astrocytoma cells display clear SA-β-Gal activity (image kindly provided by Dr. Karine Jacob, McGill University Health Center Research Institute)
Paper: MAPK pathway activation in pilocytic astrocytoma. David T. W. Jones, et al. Cell Mol Life Sci. 2012 Jun;69(11):1799-1811. PMC3350769, Fig. 3
Pathway figure: Oncogene-induced senescence in pilocytic astrocytoma
